PART1 (Homo sapiens): relations recorded in Comparative Toxicogenomics Database

PART1 is affected by 17beta-hydroxy-17-methylestra-4,9,11-trien-3-one [PMID 17010196]; 17beta-hydroxy-5alpha-androstan-3-one [PMID 29581250]; amphotericin B [PMID 28534445]; benzo[a]pyrene [PMID 20106945, 21632981, 27901495]; birabresib [PMID 35486664]; disodium selenite [PMID 18175754]; hydralazine [PMID 17183730]; naphthoquinone [PMID 23811387]; permethrin [PMID 37047231]; quercetin [PMID 21632981]; valproic acid [PMID 17183730, 29154799].